Lipid metabolism in GBM cells
Targeting metabolic reprogramming in glioblastoma as a new strategy to overcome therapy resistance. Simona D’Aprile, et al. Front Cell Dev Biol. 2025;13(NA). PMC11897528, F2

Lipid metabolism in GBM cells. (1) Glucose uptake contributes to the synthesis of N-glycan (2), which stabilizes SCAP. (3) SCAP facilitates the activation of SREBP, which translocates to the nucleus (4) to stimulate the expression of lipogenesis genes. (5) Glutamine is imported inside the cell and its metabolism produces glutamate and ammonium (NH₄⁺). (6) Ammonium binds to SCAP transmembrane domains, triggering a conformation change. Consequently, SCAP induces translocation of SREBP from the endoplasmic reticulum to the Golgi where it releases its active N-terminal fragment. The N-terminal domain goes into the nucleus, binds to the SRE to activate lipogenesis genes transcription. This regulation integrates signals from both glucose and glutamine metabolism to ensure efficient lipogenesis, which is critical for GBM growth and survival. (7) EGFR activation initiates the PI3K/Akt signalling pathway, (8) which reinforces SREBP activity and drives lipogenesis. (9) GBM hypoxic environment upregulates SREBP, leading to an increase in lipogenesis genes. (10) LDL uptake via LDLR increases cholesterol levels but suppresses cholesterol synthesis through LXR inactivation. (11) ELOVL2 upregulation in GBM promotes the synthesis of long-chain polyunsaturated fatty acids and supports lipid droplet storage. SCAP, SREBP cleavage-activating protein; SREBP, sterol regulatory element-binding protein; SRE, sterol regulatory element; EGFR, epidermal growth factor receptor; PI3K/Akt, phosphoinositide 3-kinase/protein kinase B; LDL, low-density lipoprotein; LDLR, LDL receptor; LXR, liver X receptor; ELOVL2, elongation of very long chain fatty acids protein 2

Possible Homo sapiens genes, matched automatically to the figure's text: SCAP, EGFR, LDLR, ELOVL2
